Pathway: L-isoleucine biosynthesis
Organism: Methanospirillum hungatei JF-1 (strain ATCC 27890 / DSM 864 / NBRC 100397 / JF-1)

Class: Amino-acid biosynthesis

Sub-pathway: L-isoleucine from 2-oxobutanoate
Step 2 of 4: Ketol-acid reductoisomerase (NADP(+)), gene ilvC (Mhun_1245), UniProt Q2FM37, EC 1.1.1.86
  (2R)-2,3-dihydroxy-3-methylbutanoate + NADP(+) = (2S)-2-acetolactate + NADPH + H(+) [RHEA:22068]
  (2R,3R)-2,3-dihydroxy-3-methylpentanoate + NADP(+) = (S)-2-ethyl-2-hydroxy-3-oxobutanoate + NADPH + H(+) [RHEA:13493]
  Cofactors: Mg(2+)
  Evidence for the pathway: by sequence model
Step 3 of 4: Dihydroxy-acid dehydratase, gene ilvD (Mhun_0139), UniProt Q2FMZ1, EC 4.2.1.9
  (2R)-2,3-dihydroxy-3-methylbutanoate => 3-methyl-2-oxobutanoate + H2O [RHEA:24809]
  (2R,3R)-2,3-dihydroxy-3-methylpentanoate => (S)-3-methyl-2-oxopentanoate + H2O [RHEA:27694]
  Cofactors: [2Fe-2S] cluster, Mg(2+)
  Evidence for the pathway: by sequence model
